Organism: Mycobacterium avium (strain 104)

Member: Bifunctional protein FolD, gene folD (MAV_4323), UniProt A0QKM1, EC 1.5.1.5, 3.5.4.9
  (6R)-5,10-methylene-5,6,7,8-tetrahydrofolate + NADP(+) = (6R)-5,10-methenyltetrahydrofolate + NADPH [RHEA:22812]
  (6R)-5,10-methenyltetrahydrofolate + H2O = (6R)-10-formyltetrahydrofolate + H(+) [RHEA:23700]
  Evidence for the pathway: by sequence model
Member: Serine hydroxymethyltransferase, gene glyA (MAV_1215), UniProt A0QC23, EC 2.1.2.1
  (6R)-5,10-methylene-5,6,7,8-tetrahydrofolate + glycine + H2O = (6S)-5,6,7,8-tetrahydrofolate + L-serine [RHEA:15481]
  Cofactors: pyridoxal 5'-phosphate
  Location: Cytoplasm
  Evidence for the pathway: by sequence model

Pathway: tetrahydrofolate interconversion (one-carbon metabolism) in Mycobacterium avium (strain 104).
